Organism: Campylobacter jejuni subsp. doylei (strain ATCC BAA-1458 / RM4099 / 269.97)

Sub-pathway: isopentenyl diphosphate from 1-deoxy-D-xylulose 5-phosphate
Step 1 of 6: 1-deoxy-D-xylulose 5-phosphate reductoisomerase, gene dxr (JJD26997_0364), UniProt A7H243, EC 1.1.1.267
  1-deoxy-D-xylulose 5-phosphate + NADPH + H(+) => 2-C-methyl-D-erythritol 4-phosphate + NADP(+) [RHEA:13717]
  Cofactors: Mg(2+), Mn(2+)
  Function: Catalyzes the NADPH-dependent rearrangement and reduction of 1-deoxy-D-xylulose-5-phosphate (DXP) to 2-C-methyl-D-erythritol 4-phosphate (MEP).
  Evidence for the pathway: by sequence model
Step 2 of 6: Bifunctional enzyme IspD/IspF, gene ispDF (JJD26997_1961), UniProt A7H5V8, EC 2.7.7.60, 4.6.1.12
  2-C-methyl-D-erythritol 4-phosphate + CTP + H(+) = 4-CDP-2-C-methyl-D-erythritol + diphosphate [RHEA:13429]
  4-CDP-2-C-methyl-D-erythritol 2-phosphate = 2-C-methyl-D-erythritol 2,4-cyclic diphosphate + CMP [RHEA:23864]
  Cofactors: a divalent metal cation
  Function: Bifunctional enzyme that catalyzes the formation of 4-diphosphocytidyl-2-C-methyl-D-erythritol from CTP and 2-C-methyl-D-erythritol 4-phosphate (MEP) (IspD), and catalyzes the conversion of 4-diphosphocytidyl-2-C-methyl-D-erythritol 2-phosphate (CDP-ME2P) to 2-C-methyl-D-erythritol 2,4-cyclodiphosphate (ME-CPP) with a corresponding release of cytidine 5-monophosphate (CMP) (IspF).
  Evidence for the pathway: by sequence model
Step 3 of 6: 4-diphosphocytidyl-2-C-methyl-D-erythritol kinase, gene ispE (JJD26997_0618), UniProt A7H2Q3, EC 2.7.1.148
  4-CDP-2-C-methyl-D-erythritol + ATP = 4-CDP-2-C-methyl-D-erythritol 2-phosphate + ADP + H(+) [RHEA:18437]
  Function: Catalyzes the phosphorylation of the position 2 hydroxy group of 4-diphosphocytidyl-2C-methyl-D-erythritol.
  Evidence for the pathway: by sequence model
Step 4 of 6: Bifunctional enzyme IspD/IspF, gene ispDF (JJD26997_1961), UniProt A7H5V8, EC 2.7.7.60, 4.6.1.12
  2-C-methyl-D-erythritol 4-phosphate + CTP + H(+) = 4-CDP-2-C-methyl-D-erythritol + diphosphate [RHEA:13429]
  4-CDP-2-C-methyl-D-erythritol 2-phosphate = 2-C-methyl-D-erythritol 2,4-cyclic diphosphate + CMP [RHEA:23864]
  Cofactors: a divalent metal cation
  Function: Bifunctional enzyme that catalyzes the formation of 4-diphosphocytidyl-2-C-methyl-D-erythritol from CTP and 2-C-methyl-D-erythritol 4-phosphate (MEP) (IspD), and catalyzes the conversion of 4-diphosphocytidyl-2-C-methyl-D-erythritol 2-phosphate (CDP-ME2P) to 2-C-methyl-D-erythritol 2,4-cyclodiphosphate (ME-CPP) with a corresponding release of cytidine 5-monophosphate (CMP) (IspF).
  Evidence for the pathway: by sequence model
Step 5 of 6: 4-hydroxy-3-methylbut-2-en-1-yl diphosphate synthase (flavodoxin), gene ispG (JJD26997_1321), UniProt A7H4D8, EC 1.17.7.3
  (2E)-4-hydroxy-3-methylbut-2-enyl diphosphate + oxidized [flavodoxin] + H2O + 2 H(+) = 2-C-methyl-D-erythritol 2,4-cyclic diphosphate + reduced [flavodoxin] [RHEA:43604]
  Cofactors: [4Fe-4S] cluster
  Function: Converts 2C-methyl-D-erythritol 2,4-cyclodiphosphate (ME-2,4cPP) into 1-hydroxy-2-methyl-2-(E)-butenyl 4-diphosphate.
  Evidence for the pathway: by sequence model
Step 6 of 6: 4-hydroxy-3-methylbut-2-enyl diphosphate reductase, gene ispH (JJD26997_0919), UniProt A7H3F3, EC 1.17.7.4
  isopentenyl diphosphate + 2 oxidized [2Fe-2S]-[ferredoxin] + H2O = (2E)-4-hydroxy-3-methylbut-2-enyl diphosphate + 2 reduced [2Fe-2S]-[ferredoxin] + 2 H(+) [RHEA:24488]
  dimethylallyl diphosphate + 2 oxidized [2Fe-2S]-[ferredoxin] + H2O = (2E)-4-hydroxy-3-methylbut-2-enyl diphosphate + 2 reduced [2Fe-2S]-[ferredoxin] + 2 H(+) [RHEA:24825]
  Cofactors: [4Fe-4S] cluster
  Function: Catalyzes the conversion of 1-hydroxy-2-methyl-2-(E)-butenyl 4-diphosphate (HMBPP) into a mixture of isopentenyl diphosphate (IPP) and dimethylallyl diphosphate (DMAPP). Acts in the terminal step of the DOXP/MEP pathway for isoprenoid precursor biosynthesis.
  Evidence for the pathway: by sequence model

Pathway: isopentenyl diphosphate biosynthesis via DXP pathway (isoprenoid biosynthesis) in Campylobacter jejuni subsp. doylei (strain ATCC BAA-1458 / RM4099 / 269.97).
